CALML5: pathway-derived functional interactions
Reactome functional interaction network. Organism: Homo sapiens.

- CALML5 is acted on by [expression control] NFKB1, STAT3.